# cytochrome P450 family 1 subfamily A
KEGG ortholog K24532
Symbol: CYP1A
EC: 1.14.-.-

Functional classification
* KEGG Orthology (KO) > Brite Hierarchies > Protein families: metabolism > Cytochrome P450
* Cytochrome P450 > Cytochrome P450, animal type > CYP1 family

Genes in model organisms
* Danio rerio (zebrafish): cyp1a

References
* Gilday D et al. Molecular cloning and expression of two novel avian cytochrome P450 1A enzymes induced by 2,3,7,8-tetrachlorodibenzo-p-dioxin. J Biol Chem 271:33054-9 (1996) PMID:8955152 [CYP1A5]
* Mitsuo R et al. Cloning, sequencing, and phylogenetic analysis of complementary DNA of novel cytochrome P-450 CYP1A in Japanese eel (Anguilla japonica). Mar Biotechnol (NY) 3:218-23 (2001) PMID:14961358 [CYP1A9]
